meso-Zeaxanthin
KEGG compound C21836
Also called: (3R,3'S)-beta,beta-Carotene-3,3'-diol

Properties
  Formula: C40H56O2
  Exact mass: 568.4280
  Mol weight: 568.87

Reactions
  Lutein <=> meso-Zeaxanthin (R12003, EC 5.3.3.22)

Classification
  Lipids > PR  Prenol lipids > PR01 Isoprenoids > PR0107 C40 isoprenoids (tetraterpenes)

Cross-references
  CAS: 31272-50-1
  LIPIDMAPS: LMPR01070013
